ilicicolin H biosynthetic gene cluster (FunBGCs FBGC00290)

Organism: Trichoderma reesei QM6a
Core enzymes: PKS-NRPS

Genes, in cluster order
- triliA (TRIREDRAFT_58285; XP_006963788.1): polyketide synthase-nonribosomal peptide synthetase TriliA
- triliB (TRIREDRAFT_58289; XP_006963601.1): trans-acting enoylreductase TriliB
- triliE (TRIREDRAFT_76204; XP_006963789.1): epimerase TriliE
- triliD: SAM-dependent Diels-Alderase TriliD
- triliC (TRIREDRAFT_58953; XP_006963602.1): cytochrome P450 monooxygenase TriliC
- TRIREDRAFT_72993 (XP_006963790.1): transcription factor TRIREDRAFT_72993

References: PMID 34947016, doi:10.3390/jof7121034